H. pylori KDO2-lipid IVA
KEGG compound C22068

Properties
- Formula: C96H178N2O37P2
- Exact mass: 2013.1584
- Mol weight: 2014.38

Reactions
- Octadecanoyl-[acyl-carrier protein] + H. pylori KDO2-lipid IVA <=> Stearoyl-KDO2-lipid IVA + Acyl-carrier protein (R12193, EC 2.3.1.-)

Pathways
- Lipopolysaccharide biosynthesis (map00540)
- Metabolic pathways (map01100)

Classification
- Lipids > SL  Saccharolipids > SL02 Acylaminosugar glycans

Cross-references
- PubChem: 384585128
